Organism: Arabidopsis thaliana

Function
Catalyzes the transport of dicarboxylates, such as oxoglutarate, oxaloacetate, malate, and succinate, and of tricarboxylates, such as citrate, isocitrate, cis-aconitate, and trans-aconitate by a counter-exchange mechanism across the inner mitochondrial membrane. Substrate preference in reconstituted proteoliposomes is oxaloacetate > malonate > malate > maleate > succinate > oxoglutarate > citrate > trans-aconitate > cis-aconitate > sulfate > isocitrate. May be important for plant metabolic functions requiring organic acid flux to or from the mitochondria, such as nitrogen assimilation, export of reducing equivalents from the mitochondria, and fatty acid elongation.

Transport
Malate : Cytoplasm => Mitochondrion; transporter in Mitochondrion

Enzyme or complex: Mitochondrial dicarboxylate/tricarboxylate transporter  (Mitochondrial dicarboxylate/tricarboxylate transporter DTC, DTC, UniProt Q9C5M0)